MNXR205243: reaction in the MetaNetX namespace

Reaction: NADH (MNXM10) + acetyl-CoA (MNXM1104266) + diphosphate (MNXM11) + 10,11-Epoxy-(4Z,7Z)-Hexadecadienoic Acid (MNXM1560328) + 3 H(+) (MNXM1) + AMP (MNXM728294) + H2O2 (MNXM732620) = gamma- 12(13)-EpODE (MNXM1370207) + ATP (MNXM3) + CoA (MNXM727276) + O2 (MNXM735438) + NAD(+) (MNXM8) + 2 H2O (WATER)
Mass and charge balanced.

The same reaction in each source database:
- VMH HMR_1069: 2 Water + O2 + ATP + Nicotinamide adenine dinucleotide + Coenzyme A + 12(13)-Epoxy-6Z,9Z-Octadecadienoic Acid => Hydrogen peroxide + 2 h + Nicotinamide adenine dinucleotide - reduced + Acetyl-CoA + AMP + Diphosphate + 10,11-Epoxy-(4Z,7Z)-Hexadecadienoic Acid
